Reactions and enzymes of one metabolic pathway
- 7-epi-sesquithujene synthase (EC 4.2.3.101); sesquithujene synthase (EC 4.2.3.102); 2-methylisoborneol synthase (EC 4.2.3.118); myrcene synthase (EC 4.2.3.15) [Arabidopsis thaliana TPS24, TPS10]; (4S)-limonene synthase (EC 4.2.3.16); no enzyme assigned: geranyl diphosphate = (S)-limonene + diphosphate
   note: (-)-(4S)-limonene synthase; natural substrates
   ids: KEGG R02013; MetaCyc 4.2.3.16-RXN; SABIO-RK 15979,2050; BRENDA BR22831,BS398891
- (-)-endo-fenchol synthase (EC 4.2.3.10): geranyl diphosphate + H2O = (-)-endo-fenchol + diphosphate
   note: natural substrates
   ids: KEGG R02004; MetaCyc 4.2.3.10-RXN; BRENDA BR48348,BS430215
- (-)-alpha-pinene synthase (EC 4.2.3.119); (+)-alpha-pinene synthase (EC 4.2.3.121): geranyl diphosphate = (-)-alpha-pinene + diphosphate
   note: natural substrates
   ids: KEGG R05765; MetaCyc RXN-5106; BRENDA BR50082
Gene names in square brackets are Swiss-Prot proteins with that EC number.

Pathway: fenchol biosynthesis II (MetaCyc pathway; reactions matched in BKMS-react)